Previtamin D(3) (cpd04847) in ModelSEED biochemistry

formula C27H44O, charge 0, mass 384.0; SMILES CC1=C(/C=C\C2=CCC[C@]3(C)[C@@H]([C@H](C)CCCC(C)C)CC[C@@H]23)C[C@@H](O)CC1; InChIKey YUGCAAVRZWBXEQ-WHTXLNIXSA-N

Synonyms: (3S,6Z)-9,10-secocholesta-5(10),6,8-trien-3-ol; (3beta,6Z)-9,10-secocholesta-5(10),6,8-trien-3-ol; (6Z)-(3S)-9,10-seco-5(10), 6,8-cholestatrien-3-ol; (6Z)-(3S)-9,10-seco-5(10),6,8-cholestatrien-3-ol; (6Z)-tacalciol; Previtamin D3; pre-vitamin D3; precholecalciferol

KEGG C07711; MetaCyc CPD-10570; ChEBI 8403; BiGG pd3

Formed in:
- Provitamin D3 + UV <=> Previtamin D(3) (rxn25868)
- Provitamin D3 + Sulfur-Acceptors <=> Previtamin D(3) (rxn55990)
- Vitamin D3 => Previtamin D(3) (rxn55993)
Consumed in:
- Previtamin D(3) + deltaH <=> Vitamin D3 (rxn25869)
- Previtamin D(3) + Sulfur-Acceptors <=> tachysterol 3 (rxn55991)
- Previtamin D(3) + Sulfur-Acceptors <=> lumisterol 3 (rxn55992)